Autocrine and intracellular complement activation
Keeping It All Going—Complement Meets Metabolism. Martin Kolev, et al. Front Immunol. 2017;8:1. PMC5241319, Figure 2

Autocrine and intracellular complement activation. (A) In resting T cells, C3 is processed intracellularly by the protease cathepsin L to generate bioactive C3a that sustains low-level mechanistic target of rapamycin (mTOR) activity via the engagement of the intracellular C3aR expressed on lysosomes and thus contributes to homeostatic survival of CD4+ T cells. (B) Local complement activation is triggered when activating signals [here, T cell receptor stimulation or toll-like receptors activation on antigen-presenting cells (not shown)] initiate secretion of preformed C3, C5, factor B, and factor D located in cellular storages, leading to C3 and C5 convertase formation in the extracellular space as well as on the cell surface—and the generation of C3a, C3b, C5b, and C5a (1). These complement fragments bind to their respective receptors on the T cell surface and induce Th1 induction with interferon (IFN)-γ secretion. C5 is also processed intracellularly by a yet unknown protease/convertase into C5a and C5b, and this process is increased through CD46-mediated signals. Intracellular C5a engages the intracellular C5aR1, which triggers NLRP3 inflammasome assembly and intrinsic IL-1β secretion that sustains Th1 induction in an autocrine fashion (2). Importantly, autocrine CD46 activation in conjunction with IL-2R signaling also induces IL-10 co-production in Th1 cells and the transition into a (self)regulative Th1 contraction phase (3). This “IL-10 switch” is accompanied by autocrine surface engagement of the C5aR2 via surface-shuttled C5a/C5a-desArg (3) through an as yet undefined signaling pathway (but possibly through direct suppression of intracellular C5aR1 activity, not shown).

Automatic matches of the figure's words to Homo sapiens gene names (unchecked): CD46, C3, C5, CD28, CTSL, NLRP3, MTOR, IL1B
